DDIT3: innate immunity interactions
Curated in InnateDB. Organism: Homo sapiens.

- ATF4 interacts with DDIT3 (physical association). chromatin immunoprecipitation assay, astrocyte, glioma cell line, PMID 20038797
- CEBPB interacts with DDIT3 (physical association). affinity chromatography technology, PMID 20562859; anti tag coimmunoprecipitation, epithelial cell, embryonic kidney cell line, PMID 15775988; pull down, epithelial cell, melanoma cell line, PMID 12706815; affinity chromatography technology, PMID 12706815; affinity chromatography technology, PMID 8662954
- CEBPE interacts with DDIT3 (physical association). two hybrid, PMID 15588942
- DDIT3 interacts with ATG5 (physical association; ATG5 dna). chromatin immunoprecipitation assay, epithelial cell, colorectal cancer cell line, PMID 20038797
- DDIT3 interacts with CEBPD (physical association). chromatin immunoprecipitation assay, epithelial cell, epidermis, PMID 20971808
- DDIT3 interacts with CEBPG (physical association). affinity chromatography technology, PMID 12618752; anti tag coimmunoprecipitation, epithelial cell, embryonic kidney cell line, PMID 12618752
- DDIT3 interacts with E2F1 (physical association). chromatin immunoprecipitation assay, epithelial cell, epidermis, PMID 20971808
- DDIT3 interacts with PPP1R15A (physical association; PPP1R15A dna). chromatin immunoprecipitation assay, astrocyte, glioma cell line, PMID 20038797
- EP300 interacts with DDIT3 (physical association; DDIT3 dna). chromatin immunoprecipitation assays, T cell, T-lymphocyte cell line, PMID 15286281
- IL23A interacts with DDIT3 (transcriptional regulation; IL23A dna). chromatin immunoprecipitation assay, dendritic cell, peripheral blood, PMID 20876114
- RB1 interacts with DDIT3 (physical association). chromatin immunoprecipitation assay, epithelial cell, epidermis, PMID 20971808
- TRIB3 interacts with DDIT3 (physical association). anti tag coimmunoprecipitation, epithelial cell, embryonic kidney cell line, PMID 15775988